EC 1.4.3.10: putrescine oxidase (BRENDA)
Reaction: putrescine + O2 + H2O = 4-aminobutanal + NH3 + H2O2
Class: Oxidoreductases > Acting on the CH-NH2 group of donors > With oxygen as acceptor
Synonyms: adenine dinucleotide-containing putrescine oxidase, APUO, oxidase, putrescine, PO, PuO, PUOX, PUT oxidase
KEGG pathways: Arginine and proline metabolism; Biosynthesis of secondary metabolites; Histidine metabolism; Tropane, piperidine and pyridine alkaloid biosynthesis; Tryptophan metabolism; Tyrosine metabolism; beta-Alanine metabolism
MetaCyc pathways: L-tryptophan degradation VI (via tryptamine); L-tryptophan degradation X (mammalian, via tryptamine); aromatic biogenic amine degradation (bacteria); beta-alanine biosynthesis I; histamine degradation; putrescine degradation III; putrescine degradation IV; salidroside biosynthesis; spermine and spermidine degradation II
BRENDA pathways: alanine metabolism; histidine metabolism; tryptophan metabolism

Shimizu, E.; Tabata, Y.; Hayakawa, R.; Yorifuji, T. Specific measurement of putrescine with putrescine oxidase and aminobutyraldehyde dehydrogenase (1988), Agric. Biol. Chem., 52, 2865-2871.
Organisms: Pseudomonas putida
Substrates and products: cadaverine + O2 + H2O -> 5-aminopentanal + NH3 + H2O2 (at 11% of the activity with putrescine); putrescine + O2 + H2O -> 4-aminobutanal + NH3 + H2O2; spermidine + O2 + H2O -> 4-aminobutyraldehyde + 1,3-diaminopropane + H2O2 (at 9% of the activity with putrescine)
Inhibitors (-): putrescine (substrate inhibition at 10 mM or above)
KM: 0.03 mM for putrescine
pH optimum: 8-11.7
pH stability: 6-10.5 (stable)
Thermal stability: 40 °C (pH 7.5, 20 min, 17% loss of activity); 50 °C (pH 7.5, 20 min, 62% loss of activity); 60 °C (pH 7.5, 20 min, 93% loss of activity)
Storage: -20°C, in presence of 25% glycerol, 1 year, stable
Application: analysis (specific measurement of putrescine with putrescine oxidase and aminobutyraldehyde dehydrogenase)

Okada, M.; Kawashima, S.; Imahori, K. Purification of putrescine oxidase from Micrococcus rubens by affinity chromatography (1983), Methods Enzymol., 94, 301-303.
Organisms: Kocuria rosea
Substrates and products: putrescine + O2 + H2O -> 4-aminobutanal + NH3 + H2O2
Specific activity: 35 µmol/min/mg

Yamada, H. Putrescine oxidase (Micrococcus rubens) (1971), Methods Enzymol., 17B, 726-730.
Organisms: Kocuria rosea
Substrates and products: cadaverine + O2 + H2O -> 5-aminopentanal + NH3 + H2O2; putrescine + O2 + H2O -> 4-aminobutanal + NH3 + H2O2; spermidine + O2 + H2O -> 4-aminobutyraldehyde + 1,3-diaminopropane + H2O2 (product: no liberation of ammonia)
Cofactors: FAD (contains 1 mol of FAD per mol of enzyme)
Inhibitors (-): cyanide; hydroxylamine; Iproniazid; PCMB
KM: 0.23 mM for spermidine; 0.23 mM for putrescine
pH optimum: 8 (putrescine); 8.5 (spermidine)
Thermal stability: 40 °C (stable up to); 50 °C (rapid inactivation at)
Storage: -22°C, stable for months; 5°C, 0.01 M phosphate buffer, pH 6.0-8.0, little loss of activity

Desa, R.J. Putrescine oxidase from Micrococcus rubens. Purification and properties of the enzyme (1972), J. Biol. Chem., 247, 5527-5534.
Organisms: Kocuria rosea
Substrates and products: the enzyme is a weak 2-mercaptoethanol oxidase; putrescine + O2 + H2O -> 4-aminobutanal + NH3 + H2O2
Cofactors: FAD (contains 1 FAD per 82000 Da)
Inhibitors (-): cadaverine (noncompetitive against putrescine)
Ki: 0.28 mM for cadaverine
KM: 0.038 mM for putrescine; 0.124 mM for O2
Specific activity: 59.16 µmol/min/mg
Subunits: dimer (2 * 46000, SDS-PAGE)
Molecular weight: 46000 Da (2 * 46000, SDS-PAGE); 83400-87000 Da (calculation from sedimentation data); 90000 Da (gel filtration)
Thermal stability: the enzyme is resistant to heat denaturation as long as it is maintained in a fully reduced state
Oxidation stability: photoreduction of the enzyme in presence of EDTA

Rokka, R.; Futamura, N.; Ishida, A. Role of putrescine oxidase in the generation of hydrogen peroxide by Micrococcus luteus (1985), J. Gen. Appl. Microbiol., 31, 435-440.
Organisms: Micrococcus luteus
Substrates and products: cadaverine + O2 + H2O -> 5-aminopentanal + NH3 + H2O2; putrescine + O2 + H2O -> 4-aminobutanal + NH3 + H2O2
Source tissue: high level of enzyme is produced in cells from the late exponential growth phase

Spathas, D.H.; Clutterbuck, A.J.; Pateman, J.A. Putrescine as a nitrogen source for wild type and mutants of Aspergillus nidulans (1983), FEMS Microbiol. Lett., 17, 345-348.
Organisms: Aspergillus nidulans
Substrates and products: putrescine + O2 + H2O -> 4-aminobutanal + NH3 + H2O2
KM: 3.3 mM for putrescine

Gahl, W.A.; Pitot, H.C. Polyamine degradation in foetal and adult bovine serum (1982), Biochem. J., 202, 603-611.
Organisms: Bos taurus
Substrates and products: 1,3-diaminopropane + O2 + H2O -> 3-aminopropanal + NH3 + H2O2; 1,6-diaminohexane + O2 + H2O -> ?; 1,7-diaminoheptane + O2 + H2O -> ?; benzylamine + O2 + H2O -> benzaldehyde + NH3 + H2O2; cadaverine + O2 + H2O -> 5-aminopentanal + NH3 + H2O2; ethylamine + O2 + H2O -> ?; histamine + O2 + H2O -> ?; N-acetylputrescine + O2 + H2O -> N4-acetylaminobutanal + NH3 + H2O2; N1-acetylspermidine + O2 + H2O -> ?; N8-acetylspermidine + O2 + H2O -> ?; putrescine + O2 + H2O -> 4-aminobutanal + NH3 + H2O2; spermidine + O2 + H2O -> 4-aminobutyraldehyde + 1,3-diaminopropane + H2O2 (no activity at spermidine concentrations of 0.0175 mM, activity at 1 mM); spermine + O2 + H2O -> N,N'-bis(3-aminopropyl)-4-aminobutanal + NH3 + H2O2
Inhibitors (-): aminoguanidine; Aminoguanidine hydrogen carbonate; methylglyoxal bis(guanylhydrazine)dihydrochloride monohydrate
Ki: 0.000022 mM for aminoguanidine (with putrescine as substrate); 0.000024 mM for methylglyoxal bis(guanylhydrazine)dihydrochloride monohydrate
KM: 0.0026 mM for putrescine; 0.025 mM for spermidine
Source tissue: serum (foetal); serum (absent from bovine serum after birth)

Ishizuka, H.; Horinouchi, S.; Beppu, T. Putrescine oxidase of Micrococcus rubens: primary structure and Escherichia coli (1993), J. Gen. Microbiol., 139, 425-432.
Organisms: Kocuria rosea
Substrates and products: putrescine + O2 + H2O -> 4-aminobutanal + NH3 + H2O2
Cofactors: FAD (contains FAD)
Subunits: x * 50000, SDS-PAGE
Molecular weight: 50000 Da (x * 50000, SDS-PAGE)
Cloning: expression in Escherichia coli

Gunasekaran, M.; Gunasekaran, U. Partial purification and properties of putrescine oxidase from Candida guilliermondii (1999), Appl. Biochem. Biotechnol., 76, 229-236.
Organisms: Candida albicans, Candida parapsilosis, Candida tropicalis, Meyerozyma guilliermondii, Pichia kudriavzevii
Substrates and products: cadaverine + O2 + H2O -> 5-aminopentanal + NH3 + H2O2 (47% of the activity with putrescine) [Meyerozyma guilliermondii]; histamine + O2 + H2O -> ? (no activity) [Meyerozyma guilliermondii]; putrescine + O2 + H2O -> 4-aminobutanal + NH3 + H2O2 [Pichia kudriavzevii, Meyerozyma guilliermondii, Candida albicans, Candida tropicalis, Candida parapsilosis]; spermidine + O2 + H2O -> 4-aminobutyraldehyde + 1,3-diaminopropane + H2O2 (51% of the activity with putrescine) [Meyerozyma guilliermondii]; spermine + O2 + H2O -> N,N'-bis(3-aminopropyl)-4-aminobutanal + NH3 + H2O2 (1.7% of the activity with putrescine) [Meyerozyma guilliermondii]
Metals and ions: no activation by divalent cations [Meyerozyma guilliermondii]
KM: 0.02 mM for putrescine [Meyerozyma guilliermondii]; 0.2 mM for spermidine [Meyerozyma guilliermondii]; 1.1 mM for cadaverine [Meyerozyma guilliermondii]
pH optimum: 8 [Meyerozyma guilliermondii]
pH range: 6.8-9 (pH 6.8: about 50% of maximal activity, pH 9.0: about 60% of maximal activity) [Meyerozyma guilliermondii]
Temperature optimum: 37 °C [Meyerozyma guilliermondii]
Temperature range: 20-50 °C (20°C: about 45% of maximal activity, 50°C: about 50% of maximal activity) [Meyerozyma guilliermondii]
Purification: partial [Meyerozyma guilliermondii]

Perez-Amador, M.A.; Carbonell, J. Arginine decarboxylase and putrescine oxidase in ovaries of Pisum sativum L.: changes during ovary senescence and early stages of fruit development (1995), Plant Physiol., 107, 865-872.
Organisms: Pisum sativum
Substrates and products: putrescine + O2 + H2O -> 4-aminobutanal + NH3 + H2O2
Source tissue: fruit; ovary (ovary senescence is characterized by increased level of putrescine oxidase, constant level of putrescine oxidase during fruit development)

Isobe, K.; Tani, Y.; Yamada, H. Differential determination procedure for putrescine, spermidine and spermine with polyamine oxidase from fungi and putrescine oxidase (1981), Agric. Biol. Chem., 45, 727-733.
Organisms: Kocuria rosea
Substrates and products: putrescine + O2 + H2O -> 4-aminobutanal + NH3 + H2O2
Inhibitors (-): spermidine (competitive inhibition of putrescine oxidation); spermine (competitive inhibition of putrescine oxidation)
Ki: 0.0581 mM for spermine; 0.181 mM for spermidine
KM: 0.125 mM for putrescine
Application: analysis (differential determination procedure for putrescine, spermidine and spermine)

Swain, W.F.; Desa, R.J. Mechanism of action of putrescine oxidase. Binding characteristics of the active site of putrescine oxidase from Micrococcus rubens (1976), Biochim. Biophys. Acta, 429, 331-341.
Organisms: Kocuria rosea
Reaction and mechanism: putrescine + O2 + H2O = 4-aminobutanal + NH3 + H2O2 (mechanism)
Substrates and products: 1,6-diaminohexane + O2 + H2O -> ? (1% of the activity with putrescine); cadaverine + O2 + H2O -> 5-aminopentanal + NH3 + H2O2 (7% of the activity with putrescine); putrescine + O2 + H2O -> 4-aminobutanal + NH3 + H2O2; spermidine + O2 + H2O -> 4-aminobutyraldehyde + 1,3-diaminopropane + H2O2 (10% of the activity with putrescine)
Inhibitors (-): 1,1,4,4-tetramethyl-1,4-diaminobutane; 1,10-Diaminodecane; 1,12-diaminododecane; 1,3-diaminopropane; 1,6-diaminohexane; 1,7-Diaminoheptane; 1,8-diaminooctane; 1-aminoethanol; 2-Aminoethanol; 3-Amino-1-propanol; 4-amino-1-butanoic acid; 5-amino-1-pentanoic acid; 5-amino-1-pentanol; 6-amino-1-hexanoic acid; 6-amino-1-hexanol; 8-amino-1-octanoic acid; agmatine; allylamine; ammonium; benzylamine; Butylamine; dodecylamine; ethylamine; ethylenediamine; heptylamine; Hexylamine; methylamine; N,N,N',N'-tetramethyl-1,4-diaminobutane; pentylamine; Phenylethylamine; Propylamine; tyramine
Ki: 0.002 mM for 1,12-diaminododecane; 0.003 mM for 1,10-Diaminodecane; 0.0032 mM for 1,8-diaminooctane; 0.0082 mM for 1,7-Diaminoheptane; 0.0082 mM for dodecylamine; 0.013 mM for allylamine; 0.014 mM for heptylamine; 0.023 mM for 1,6-diaminohexane; 0.036 mM for agmatine; 0.039 mM for tyramine; 0.039 mM for Hexylamine; 0.047 mM for benzylamine; 0.087 mM for Phenylethylamine; 0.088 mM for 5-amino-1-pentanol; 0.12 mM for 1,3-diaminopropane; 0.14 mM for N,N,N',N'-tetramethyl-1,4-diaminobutane; 0.19 mM for 1,1,4,4-tetramethyl-1,4-diaminobutane; 0.24 mM for pentylamine; 0.31 mM for 6-amino-1-hexanol; 0.46 mM for Butylamine; 0.5 mM for 3-Amino-1-propanol; 0.62 mM for Propylamine; 0.67 mM for 3-Amino-1-propanol; 0.95 mM for ethylenediamine; 2.3 mM for ethylamine; 3 mM for 2-Aminoethanol; 3.4 mM for methylamine; 20 mM for ammonium; 59 mM for 5-amino-1-pentanoic acid; 160 mM for 8-amino-1-octanoic acid; 300 mM for 6-amino-1-hexanoic acid; 440 mM for 4-amino-1-butanoic acid

Okada, M.; Kawashima, S.; Imahori, K. Mode of inactivation of putrescine oxidase by 1-ethyl-3-(3-dimethylaminopropyl)carbodiimide or metal ions (1980), J. Biochem., 88, 481-488.
Organisms: Kocuria rosea
Substrates and products: the enzyme modified with 1-ethyl-3-(3-dimethylaminopropyl)carbodiimide shows activity towards monoamines such as n-butylamine, n-hexylamine and n-octylamine, which are not substrates of the native enzyme; putrescine + O2 + H2O -> 4-aminobutanal + NH3 + H2O2; spermidine + O2 + H2O -> 4-aminobutyraldehyde + 1,3-diaminopropane + H2O2
Cofactors: FAD (contains FAD)
Inhibitors (-): 1-ethyl-3-(3-dimethylaminopropyl)carbodiimide (the activity of the modified enzyme towards putrescine is 5.6% of that of the native enzyme. The modified enzyme shows activity towards monoamines such as n-butylamine, n-hexylamine and n-octylamine, which are not substrates of the native enzyme); Cd2+ (inactivation due to dissociation of FAD from the enzyme molecule and denaturation of the apoenzyme); Co2+ (inactivation due to dissociation of FAD from the enzyme molecule and denaturation of the apoenzyme); Cu2+ (inactivation due to dissociation of FAD from the enzyme molecule and denaturation of the apoenzyme); Hg2+ (inactivation due to dissociation of FAD from the enzyme molecule and denaturation of the apoenzyme); Ni2+ (inactivation due to dissociation of FAD from the enzyme molecule and denaturation of the apoenzyme); Zn2+ (inactivation due to dissociation of FAD from the enzyme molecule and denaturation of the apoenzyme)

Gahl, W.A.; Vale, A.M.; Pitot, H.C. Separation of putrescine oxidase and spermidine oxidase in foetal bovine serum with the aid of a specific radioactive assay of spermidine oxidase (1980), Biochem. J., 187, 197-204.
Organisms: Bos taurus
Substrates and products: putrescine + O2 + H2O -> 4-aminobutanal + NH3 + H2O2; spermidine + O2 + H2O -> 4-aminobutyraldehyde + 1,3-diaminopropane + H2O2 (no activity)
Source tissue: serum (foetal)
pH optimum: 8

Adachi, O.; Yamada, H.; Ogata, K. Purification and properties of putrescine oxidase of Micrococcus rubens (1966), Agric. Biol. Chem., 30, 1202-1210.
Organisms: Kocuria rosea
Substrates and products: putrescine + O2 + H2O -> 4-aminobutanal + NH3 + H2O2; spermidine + O2 + H2O -> 4-aminobutyraldehyde + 1,3-diaminopropane + H2O2 (product: no liberation of ammonia)
Cofactors: FAD (contains FAD)
Inhibitors (-): PCMB
Specific activity: 9.1 µmol/min/mg
pH optimum: 8.5 (spermidine)

Rochette, J.F.; Sacher, E.; Meunier, M.; Luong, J.H. A mediatorless biosensor for putrescine using multiwalled carbon nanotubes (2005), Anal. Biochem., 336, 305-311.
Organisms: Kocuria rosea
Substrates and products: putrescine + O2 + H2O -> 4-aminobutanal + NH3 + H2O2 (primary electron acceptor is FAD, reversible reaction is FADH2 + O2 = FAD + H2O2)
Cofactors: FAD (bound to the enzyme)
Source tissue: commercial preparation
Application: analysis (enzyme can be used as biosensor for putrescine using dispersed multiwalled carbon nanotubes as ultra-microelectrodes ensuring a good electron transfer from the enzyme, method optimization, overview); diagnostics (enzyme can be used as biosensor for putrescine using dispersed multiwalled carbon nanotubes as ultra-microelectrodes ensuring a good electron transfer from the enzyme, method optimization, overview)
Names used: PuO

van Hellemond, E.W.; van Dijk, M.; Heuts, D.P.; Janssen, D.B.; Fraaije, M.W. Discovery and characterization of a putrescine oxidase from Rhodococcus erythropolis NCIMB 11540 (2008), Appl. Microbiol. Biotechnol., 78, 455-463.
Organisms: Rhodococcus erythropolis, Rhodococcus erythropolis NCIMB 11540
Protein: puo (B0F9F6) (fragment) [Rhodococcus erythropolis, Rhodococcus erythropolis NCIMB 11540]
Substrates and products: 1,6-diaminohexane + O2 + H2O -> 6-aminohexanal + NH3 + H2O2 (1.4% activity compared to putrescine) [Rhodococcus erythropolis]; 2-hydroxyputrescine + O2 + H2O -> ? (28% activity compared to putrescine) [Rhodococcus erythropolis]; 4-amino-1-butanol + O2 + H2O -> 4-hydroxybutanal + NH3 + H2O2 (0.6% activity compared to putrescine) [Rhodococcus erythropolis]; cadaverine + O2 + H2O -> 5-aminopentanal + NH3 + H2O2 (14% activity compared to putrescine) [Rhodococcus erythropolis, Rhodococcus erythropolis NCIMB 11540]; L-ornithine + O2 + H2O -> ? (0.08% activity compared to putrescine) [Rhodococcus erythropolis]; no activity with aromatic amines and amino alcohols [Rhodococcus erythropolis, Rhodococcus erythropolis NCIMB 11540]; putrescine + O2 + H2O -> 4-aminobutanal + NH3 + H2O2 (100% activity) [Rhodococcus erythropolis, Rhodococcus erythropolis NCIMB 11540]; spermidine + O2 + H2O -> 4-aminobutyraldehyde + 1,3-diaminopropane + H2O2 (5.3% activity compared to putrescine) [Rhodococcus erythropolis, Rhodococcus erythropolis NCIMB 11540]; spermine + O2 + H2O -> N,N'-bis(3-aminopropyl)-4-aminobutanal + NH3 + H2O2 (0.7% activity compared to putrescine) [Rhodococcus erythropolis, Rhodococcus erythropolis NCIMB 11540]
Cofactors: FAD (contains non-covalently bound FAD) [Rhodococcus erythropolis]
Inhibitors (-): (2-aminoethyl)-trimethylammonium (competitive inhibitor) [Rhodococcus erythropolis]; 1,3-diaminopropane (competitive inhibitor) [Rhodococcus erythropolis]; Aminoethanol (competitive inhibitor) [Rhodococcus erythropolis]; ethylenediamine (competitive inhibitor) [Rhodococcus erythropolis]; short diamines and monoamines strongly inhibit activity [Rhodococcus erythropolis]; n-butylamine (competitive inhibitor) [Rhodococcus erythropolis]
Ki: 0.0018 mM for Aminoethanol (wild type enzyme, in 50 mM Tris-HCl buffer, pH 8.0, at 25°C) [Rhodococcus erythropolis]; 0.064 mM for 1,3-diaminopropane (wild type enzyme, in 50 mM Tris-HCl buffer, pH 8.0, at 25°C) [Rhodococcus erythropolis]; 0.12 mM for n-butylamine (wild type enzyme, in 50 mM Tris-HCl buffer, pH 8.0, at 25°C) [Rhodococcus erythropolis]; 0.66 mM for ethylenediamine (wild type enzyme, in 50 mM Tris-HCl buffer, pH 8.0, at 25°C) [Rhodococcus erythropolis]; 5.8 mM for (2-aminoethyl)-trimethylammonium (wild type enzyme, in 50 mM Tris-HCl buffer, pH 8.0, at 25°C) [Rhodococcus erythropolis]
KM: 0.0035 mM for putrescine (wild type enzyme, in 50 mM Tris-HCl buffer, pH 9.0, at 25°C) [Rhodococcus erythropolis]; 0.0082 mM for putrescine (wild type enzyme, in 50 mM Tris-HCl buffer, pH 8.0, at 25°C) [Rhodococcus erythropolis]; 0.018 mM for cadaverine (wild type enzyme, in 50 mM Tris-HCl buffer, pH 8.0, at 25°C) [Rhodococcus erythropolis]; 0.065 mM for 2-hydroxyputrescine (wild type enzyme, in 50 mM Tris-HCl buffer, pH 8.0, at 25°C) [Rhodococcus erythropolis]; 0.1 mM for spermidine (wild type enzyme, in 50 mM Tris-HCl buffer, pH 8.0, at 25°C) [Rhodococcus erythropolis]; 0.17 mM for 1,6-diaminohexane (wild type enzyme, in 50 mM Tris-HCl buffer, pH 8.0, at 25°C) [Rhodococcus erythropolis]; 0.33 mM for L-ornithine (wild type enzyme, in 50 mM Tris-HCl buffer, pH 8.0, at 25°C) [Rhodococcus erythropolis]; 0.47 mM for spermine (wild type enzyme, in 50 mM Tris-HCl buffer, pH 8.0, at 25°C) [Rhodococcus erythropolis]; 110 mM for putrescine (mutant enzyme E324A, in 50 mM Tris-HCl buffer, pH 9.0, at 25°C) [Rhodococcus erythropolis]; 110 mM for putrescine (mutant enzyme E324L, in 50 mM Tris-HCl buffer, pH 9.0, at 25°C) [Rhodococcus erythropolis]
kcat: 0.0198 s-1 for L-ornithine (wild type enzyme, in 50 mM Tris-HCl buffer, pH 8.0, at 25°C) [Rhodococcus erythropolis]; 0.18 s-1 for spermine (wild type enzyme, in 50 mM Tris-HCl buffer, pH 8.0, at 25°C) [Rhodococcus erythropolis]; 0.37 s-1 for 1,6-diaminohexane (wild type enzyme, in 50 mM Tris-HCl buffer, pH 8.0, at 25°C) [Rhodococcus erythropolis]; 1.4 s-1 for spermidine (wild type enzyme, in 50 mM Tris-HCl buffer, pH 8.0, at 25°C) [Rhodococcus erythropolis]; 3.2 s-1 for putrescine (mutant enzyme E324L, in 50 mM Tris-HCl buffer, pH 9.0, at 25°C) [Rhodococcus erythropolis]; 3.9 s-1 for cadaverine (wild type enzyme, in 50 mM Tris-HCl buffer, pH 8.0, at 25°C) [Rhodococcus erythropolis]; 6.1 s-1 for putrescine (mutant enzyme E324A, in 50 mM Tris-HCl buffer, pH 9.0, at 25°C) [Rhodococcus erythropolis]; 7.5 s-1 for 2-hydroxyputrescine (wild type enzyme, in 50 mM Tris-HCl buffer, pH 8.0, at 25°C) [Rhodococcus erythropolis]; 20.7 s-1 for putrescine (wild type enzyme, in 50 mM Tris-HCl buffer, pH 9.0, at 25°C) [Rhodococcus erythropolis]; 26.4 s-1 for putrescine (wild type enzyme, in 50 mM Tris-HCl buffer, pH 8.0, at 25°C) [Rhodococcus erythropolis]
Variants: E324A (the mutant enzyme shows activity with monoamines, which are not accepted by the wild type enzyme) [Rhodococcus erythropolis]; E324L (the mutant enzyme shows activity with monoamines, which are not accepted by the wild type enzyme) [Rhodococcus erythropolis]
Subunits: homodimer (2 * 54000, SDS-PAGE) [Rhodococcus erythropolis]
Molecular weight: 54000 Da (2 * 54000, SDS-PAGE) [Rhodococcus erythropolis]; 98750 Da (theoretical molecular mass) [Rhodococcus erythropolis]; 108000 Da (SDS-PAGE) [Rhodococcus erythropolis]
pH optimum: 8 (around pH 8.0) [Rhodococcus erythropolis]
pH stability: 6.4 (below pH 6.4, no significant activity can be detected) [Rhodococcus erythropolis]
Thermal stability: 37-50 °C (at 50°C, half of the activity is lost after 2 h, while at 37°C, such a degree of inactivation is reached after 1 day) [Rhodococcus erythropolis]
Cloning: expressed in Escherichia coli Top10 cells [Rhodococcus erythropolis]
Purification: Q-Sepharose column chromatography [Rhodococcus erythropolis]
Names used: PuO [Rhodococcus erythropolis]

van Hellemond, E.W.; Mazon, H.; Heck, A.J.; van den Heuvel, R.H.; Heuts, D.P.; Janssen, D.B.; Fraaije, M.W. ADP competes with FAD binding in putrescine oxidase (2008), J. Biol. Chem., 283, 28259-28264.
Organisms: Rhodococcus erythropolis, Rhodococcus erythropolis NCIMB 11540
Substrates and products: putrescine + O2 + H2O -> 4-aminobutanal + NH3 + H2O2 [Rhodococcus erythropolis, Rhodococcus erythropolis NCIMB 11540]
Cofactors: FAD (the enzyme is isolated as a mixture of dimers containing two molecules of FAD, two molecules ADP, or one FAD and one ADP molecule, the low FAD:protein ratio is the result of tight binding of ADP thereby competing with FAD binding) [Rhodococcus erythropolis]
Variants: A394C (active mutant with covalently bound FAD) [Rhodococcus erythropolis]
Subunits: homodimer [Rhodococcus erythropolis]
Molecular weight: 100100 Da (mass spectrometry) [Rhodococcus erythropolis]
Cloning: expressed in Escherichia coli Top10 cells [Rhodococcus erythropolis]
Names used: PuO [Rhodococcus erythropolis]

Kopacz, M.M.; Rovida, S.; van Duijn, E.; Fraaije, M.W.; Mattevi, A. Structure-based redesign of cofactor binding in putrescine oxidase (2011), Biochemistry, 50, 4209-4217.
Organisms: Rhodococcus erythropolis
Protein: puo (B0F9F6)
Natural substrates and products: putrescine + O2 + H2O -> 4-aminobutanal + NH3 + H2O2
Cofactors: ADP (ADP competes with FAD, about 50% of wild type monomers isolated are occupied by ADP instead of FAD); FAD
KM: 0.0134 mM for putrescine (mutant enzyme P15I/A394C, at pH 8.3 and 25°C); 0.0197 mM for putrescine (mutant enzyme A394C, at pH 8.3 and 25°C); 0.021 mM for putrescine (mutant enzyme A394C/A396T/Q431G, at pH 8.3 and 25°C); 0.0454 mM for putrescine (wild type enzyme, at pH 8.3 and 25°C)
kcat: 0.79 s-1 for putrescine (mutant enzyme P15I/A394C, at pH 8.3 and 25°C); 0.95 s-1 for putrescine (mutant enzyme A394C/A396T/Q431G, at pH 8.3 and 25°C); 2.4 s-1 for putrescine (mutant enzyme A394C, at pH 8.3 and 25°C); 19 s-1 for putrescine (wild type enzyme, at pH 8.3 and 25°C)
kcat/KM: 45 mM-1 s-1 for putrescine (mutant enzyme A394C/A396T/Q431G, at pH 8.3 and 25°C); 59 mM-1 s-1 for putrescine (mutant enzyme P15I/A394C, at pH 8.3 and 25°C); 123 mM-1 s-1 for putrescine (mutant enzyme A394C, at pH 8.3 and 25°C); 419 mM-1 s-1 for putrescine (wild type enzyme, at pH 8.3 and 25°C)
Variants: A394C (the mutant enzyme does not contain covalently bound flavin); A394C/A396T/Q431G (mutant with strongly reduced catalytic efficiency); A394C/V433M (the mutations improve the affinity toward FAD); P15I/A394C (the mutations improve the affinity toward FAD)
Subunits: homodimer
Crystal structure: sitting drop vapor diffusion method, using 2.0-2.4 M ammonium sulfate, 0.1 M sodium citrate, and 0.1 M MES-HCl pH 6.4
Cloning: expressed in Escherichia coli Top10 cells
Names used: PuO

Boka, B.; Adanyi, N.; Szamos, J.; Virag, D.; Kiss, A. Putrescine biosensor based on putrescine oxidase from Kocuria rosea (2012), Enzyme Microb. Technol., 51, 258-262.
Organisms: Kocuria rosea, Kocuria rosea K22
Protein: formerly Micrococcus rubens [Kocuria rosea, Kocuria rosea K22]
Natural substrates and products: putrescine + O2 + H2O -> 4-aminobutanal + NH3 + H2O2 (100% activity) [Kocuria rosea, Kocuria rosea K22]
Substrates and products: cadaverine + O2 + H2O -> 5-aminopentanal + NH3 + H2O2 (10.7% activity compared to putrescine) [Kocuria rosea, Kocuria rosea K22]; histamine + O2 + H2O -> 1H-imidazol-4-ylacetaldehyde + NH3 + H2O2 (1.7% activity compared to putrescine) [Kocuria rosea, Kocuria rosea K22]; spermidine + O2 + H2O -> 4-aminobutyraldehyde + 1,3-diaminopropane + H2O2 (5.0% activity compared to putrescine) [Kocuria rosea, Kocuria rosea K22]; tryptamine + O2 + H2O -> 1H-indol-3-yl-acetaldehyde + NH3 + H2O2 (5.2% activity compared to putrescine) [Kocuria rosea]; tyramine + O2 + H2O -> (4-hydroxyphenyl)acetaldehyde + NH3 + H2O2 (2.0% activity compared to putrescine) [Kocuria rosea, Kocuria rosea K22]
Cofactors: FAD [Kocuria rosea]
Subunits: homodimer (2 * 50000, SDS-PAGE) [Kocuria rosea]
Molecular weight: 50000 Da (2 * 50000, SDS-PAGE) [Kocuria rosea]
pH optimum: 8-8.6 [Kocuria rosea]
Purification: three-phase partitioning and DEAE Sephadex gel filtration [Kocuria rosea]
Application: food industry (the immobilized enzyme may be used as a sensor for analysis of beer samples) [Kocuria rosea]
Names used: PUOX [Kocuria rosea]

Foster, A.; Barnes, N.; Speight, R.; Keane, M.A. Genomic organisation, activity and distribution analysis of the microbial putrescine oxidase degradation pathway (2013), Syst. Appl. Microbiol., 36, 457-466.
Organisms: Rhodococcus opacus
Protein: DSM 42350
Natural substrates and products: putrescine + O2 + H2O -> 4-aminobutanal + NH3 + H2O2; putrescine + O2 + H2O; comment, then products: DSM 42350 4-aminobutanal + NH3 + H2O2
Substrates and products: putrescine + O2 + H2O -> 4-aminobutanal + NH3 + H2O2; putrescine + O2 + H2O -> DSM 42350 4-aminobutanal + NH3 + H2O2
Purification: ammonium sulfate precipitation, HiTrap DEAE column chromatography, EAH Superose column chromatography, and Superose 12 gel filtration
Names used: PUT oxidase

Henao-Escobar, W.; Dominguez-Renedo, O.; Alonso-Lomillo, M.; Cascalheira, J.; Dias-Cabral, A.; Arcos-Martinez, M. Characterization of a disposable electrochemical biosensor based on putrescine oxidase from Micrococcus rubens for the determination of putrescine (2015), Electroanalysis, 27, 368-377 .
Organisms: Kocuria rosea
Protein: puo (P40974)
Natural substrates and products: putrescine + O2 + H2O -> 4-aminobutanal + NH3 + H2O2
KM: 0.02 mM for putrescine (enzyme immobilized by cross-linking on screen-printed carbon electrodes containing tetrathiafulvalene as mediator, pH not specified in the publication, at 20°C); 0.038 mM for putrescine (free enzyme, pH not specified in the publication, at 20°C)
Names used: PuO

Kopacz, M.M.; Heuts, D.P.; Fraaije, M.W. Kinetic mechanism of putrescine oxidase from Rhodococcus erythropolis (2014), FEBS J., 281, 4384-4393 .
Organisms: Rhodococcus erythropolis
Protein: puo (B0F9F6)
Natural substrates and products: putrescine + O2 + H2O -> 4-aminobutanal + NH3 + H2O2
Cofactors: FAD
KM: 0.082 mM for putrescine (at pH 8.0 and 25°C)
kcat: 26.4 s-1 for putrescine (at pH 8.0 and 25°C)
Names used: PuO

Yang, T.; Kim, Y.; Roy, J.; Kim, Y. Combined cross-linked enzyme aggregates of monoamine oxidase and putrescine oxidase as a bifunctional biocatalyst for determination of biogenic amines in foods (2019), Catalysts, 9, 579 .
Organisms: Paenarthrobacter aurescens
Substrates and products: putrescine + O2 + H2O -> 4-aminobutanal + NH3 + H2O2 (the catalytic effciency of the combined cross-linked enzyme aggregates of monoamine oxidase and putrescine oxidase for putrescine is reduced by 41%)
Inhibitors (-): putrescine (inhibition potency of the enzyme in the combined cross-linked enzyme aggregate of monoamine oxidase and putrescine oxidase by the substrate is reduced by two-fold in comparison of the mixed free enzymes)
pH optimum: 6-7 (soluble enzyme)
Temperature optimum: 50 °C (soluble enzyme and aggregates of a monoamine oxidase and a putrescine oxidase (combi-CLEAs))
Thermal stability: 60 °C (half-life: 117 min, soluble enzyme. Half-life: 136 min, combined cross-linked enzyme aggregates of a monoamine oxidase and a putrescine oxidase (combi-CLEAs)); 65 °C (half-life: 22.3 min, soluble enzyme. Half-life: 46.8 min, combined cross-linked enzyme aggregates of a monoamine oxidase and a putrescine oxidase (combi-CLEAs)); 70 °C (half-life: 0.89 min, soluble enzyme. Half-life: 4.7 min, combined cross-linked enzyme aggregates of a monoamine oxidase and a putrescine oxidase (combi-CLEAs))
Application: diagnostics (in order to determine total biogenic amines in fermented foods, the combined cross-linked enzyme aggregates of a monoamine oxidase and a putrescine oxidase (combi-CLEAs) are prepared. The combined cross-linked enzyme aggregate of monoamine oxidase and putrescine oxidase is a promising catalyst with the improved stability and the same optimum pH for dual activities in enzymatic determination of biogenic amines in foods)
Names used: APUO; putrescine oxidase

BRENDA reference 765138
Organisms: Rhodococcus erythropolis
Protein: puo (B0F9F6)
Substrates and products: cadaverine + O2 + H2O -> 5-aminopentanal + NH3 + H2O2
Inhibitors (-): no substrate inhibition at concentrations as high as 100 mM/l cadaverine
pH optimum: 8.5
pH range: 7.5-9.5 (pH 7.5: about 60% of maximal activity, pH 9.5: about 80% of maximal activity)
Temperature optimum: 55 °C
Temperature range: 37-75 °C (35°C: about 50% of maximal activity, 75°C: about 60% of maximal activity)
pH stability: 7.5 (the enzyme retains its activity after 65 h incubation at 25°C, but lost 75% of its activity after 1 h incubation at 55°C)
Thermal stability: 25 °C (pH 7.5, the enzyme retains its activity after 65 h incubation); 55 °C (pH 7.5, the enzyme loses 75% of its activity after 1 h incubation at 55°C)
Cloning: expression in Escherichia coli BL21(DE3)
Application: biotechnology (potential of putrescine oxidase for the bioproduction of N-heterocycles from cadaverine. Complete biotransformation of cadaverine is observed in whole cells at physiological conditions); synthesis (potential of putrescine oxidase for the bioproduction of N-heterocycles from cadaverine)
Names used: Re-PuO

Kamathewatta, N.J.B.; Deay, D.O.; Karaca, B.T.; Seibold, S.; Nguyen, T.M.; Tomas, B.; Richter, M.L.; Berrie, C.L.; Tamerler, C. Self-immobilized putrescine oxidase biocatalyst system engineered with a metal binding peptide (2020), Langmuir, 36, 11908-11917 .
Organisms: Rhodococcus erythropolis, Rhodococcus erythropolis NCIMB 11540
Protein: puo (B0F9F6) [Rhodococcus erythropolis, Rhodococcus erythropolis NCIMB 11540]
Natural substrates and products: putrescine + O2 + H2O -> 4-aminobutanal + NH3 + H2O2 [Rhodococcus erythropolis, Rhodococcus erythropolis NCIMB 11540]
Cofactors: FAD (the isolated enzyme appears to include only one noncovalently bound FAD per dimeric protein) [Rhodococcus erythropolis]
KM: 0.0082 mM for putrescine (pH 8.0, 25°C) [Rhodococcus erythropolis]; 0.0086 mM for putrescine (pH 8.0, 25°C, self-assembled enzyme PutOx-AuBP bound to gold nanoparticles) [Rhodococcus erythropolis]
kcat: 25.5 s-1 for putrescine (pH 8.0, 25°C, self-assembled enzyme PutOx-AuBP bound to gold nanoparticles) [Rhodococcus erythropolis]; 26.4 s-1 for putrescine (pH 8.0, 25°C) [Rhodococcus erythropolis]
kcat/KM: 2965 mM-1 s-1 for putrescine (pH 8.0, 25°C, self-assembled enzyme PutOx-AuBP bound to gold nanoparticles) [Rhodococcus erythropolis]; 3200 mM-1 s-1 for putrescine (pH 8.0, 25°C) [Rhodococcus erythropolis]
Subunits: homodimer [Rhodococcus erythropolis]
Molecular weight: 100000 Da [Rhodococcus erythropolis]
Application: diagnostics (diagnostic tool for the detection of biogenic amines such as putrescine and cadaverine. In body fluids, increased levels of these biogenic amines reflect tumor growth rates and thus can be used as tumor biomarkers. The enzyme is also used to monitor food freshness by detecting polyamines in spoiling food. The use of PutOx engineered with a peptide tag (self-assembled enzyme PutOx-AuBP bound to gold nanoparticles) offers a precise assembly while securing the enzyme function in a single step and can be adapted easily as a promising strategy for designing immobilized enzyme biocatalysts in multicomponent systems) [Rhodococcus erythropolis]
Names used: PutOx [Rhodococcus erythropolis]